# Transferred to 3.8.2.2
EC 3.1.8.2
Class: Hydrolases > Acting on ester bonds > Phosphoric-triester hydrolases

Comment:
- Transferred entry: diisopropyl-fluorophosphatase. Now classified as EC 3.8.2.2, diisopropyl-fluorophosphatase

History:
- EC 3.1.8.2 created 1961 as EC 3.8.2.1, transferred 1992 to EC 3.1.8.2, deleted 2023
